MetaCyc pathway class: Caffeine Degradation

ModelSEED biochemistry holds 33 reactions in this class.

Broader classes: Alkaloid Degradation; Nitrogen Containing Secondary Compound Degradation; Secondary Metabolite Degradation; Degradation/Utilization/Assimilation

Pathways whose reactions all fall in this class (5):
- caffeine degradation I (main, plants) (3 reactions)
- caffeine degradation II (4 reactions)
- caffeine degradation III (bacteria, via demethylation) (13 reactions)
- caffeine degradation IV (bacteria, via demethylation and oxidation) (16 reactions)
- caffeine degradation V (bacteria, via trimethylurate) (10 reactions)